Graphic illustration of ammonium metabolism in a tumor cell, emphasizing the role of GNPDA1
The Possible Roles of Glucosamine-6-Phosphate Deaminases in Ammonium Metabolism in Cancer. Roberto Lara-Lemus, et al. Int J Mol Sci. 2024 Nov;25(22). PMC11593775, F4

Graphic illustration of ammonium metabolism in a tumor cell, emphasizing the role of GNPDA1.Tumor cells are known for surviving in reduced blood supply conditions and hypoxic environments. The concentration of NH4+ can reach significantly high levels of 0.14–5 mM, compared to the 0.027–0.05 mM found in normal tissues [90]. The GNPDA1 catabolic reaction releases NH4+, as well as glutaminase 1, and contributes to increasing the intracellular concentration of NH4+. On the contrary, the fixing NH4+ reactions include (a) carbamoyl phosphate synthase II (CPS-II) and (b) GlcN6P synthase (GFAT). CPS-II and GFAT use Gln to synthesize carbamoyl-phosphate (CP) and GlcN6P, respectively. CP is used in the pyrimidine nucleotides biosynthetic pathway, yielding uridine triphosphate (UTP). Finally, UTP is utilized in the synthesis of UDP-GlcNAc. In addition, amino acids, glutathione, DNA, and RNA purine nucleotides can also be synthesized from Gln. They are necessary for cell proliferation and survival. These mechanisms decrease the potential toxic effects of NH4+
